Curated chemical-gene interactions, Comparative Toxicogenomics Database
Organism: Homo sapiens

Effects on cell and tissue processes:
- [Cytarabine co-treated with the compound] results in increased apoptotic process, in Tumor Cells, Cultured (PMID 16467107)
- [Cadmium affects cellular metabolic process] which affects the abundance of the compound, in Granulosa Cells, Cell Line, Tumor (PMID 38290317)

Compound: 10-propargyl-10-deazaaminopterin (MeSH C418863)
